NEJ1 (SGD:S000004255)
Organism: Saccharomyces cerevisiae S288C
Type: Gene Ontology causal activity model

Annotated activities:
- NEJ1 has DNA end binding [mutant phenotype: PMID 31390569]
- NEJ1 acts in double-strand break repair via single-strand annealing [mutant phenotype: PMID 19571008]
- NEJ1 acts in double-strand break repair via nonhomologous end joining [mutant phenotype: PMID 11676923]
- NEJ1 acts in homologous recombination [mutant phenotype: PMID 31390569]
Other statements:
- NEJ1 (located in nucleus) [direct assay: PMID 11676923]
- NEJ1 (part of DNA ligase IV complex) [physical interaction: PMID 17567543]